Pathway figure: Simplified representation of the canonical and non-canonical Wnt signaling pathway
Paper: Rho Family of Ras-Like GTPases in Early-Branching Animals. Silvestar Beljan, et al. Cells. 2020 Oct;9(10):2279. PMC7600811, F12
Candidate Homo sapiens genes, from OCR of the figure and alias matching: RAC1, CDC42, RHOA, CTNNB1

Caption: A simplified representation of the canonical and non-canonical Wnt signaling pathway. Small Rho GTPases are involved only in the non-canonical Wnt pathways. Wnt–Wnt family member; Fzd—Fizzled class receptor; Dvl—disheveled segment polarity protein; Rac1—Rac family small GTPase 1; Rho A—Ras homolog family member A; cdc42—cell division cycle 42; JNK—c-Jun N-terminal kinase; ROCK—Rho-associated coiled-coil containing protein kinase; PKC—protein kinase C; c-jun—Jun proto-oncogene; GSK3—glycogen synthase kinase 3; LRP—low-density-lipoprotein (LDL) receptor-related protein; Tcf—transcription factor.
